MT (microtubules)
Signalling relations curated in SPIKE. Organism: Homo sapiens.
polymerized tubulin

- Complex with members: tubulin, beta, Tubulin alpha
- Interacts with: dynein [PMID 8448036, 12600311]